Regulon: BlaI regulon
Species: Staphylococcus capitis SK14
Database: RegPrecise 3
Biological process: Beta-lactam resistance
Effector: BlaR, sensor histidine kinase (beta-lactam antibiotics)
Regulator family: MarR
Regulator locus tag: STACA0001_0757
Regulog: BlaI - Staphylococcaceae
Regulator type: Transcription factor
Regulation mode: repressor
Size: 3 genes in 2 operons
Method: comparative genomics reconstruction; positions are relative to the first gene's start codon

Regulated operons:
Operon blaZ
  Sites: ATATTACAATTGTAATAT at -62 (score 7); AAATTACAATTGTAATAT at -31 (score 6.8)
  blaZ (STACA0001_0759): beta-lactamase
Operon blaR1-blaI
  Sites: ATATTACAATTGTAATTT at -93 (score 6.8); ATATTACAATTGTAATAT at -62 (score 7)
  blaR1 (STACA0001_0758): bla regulator protein blaR1
  blaI (STACA0001_0757): beta-lactamase repressor
